# kynurenine/2-aminoadipate aminotransferase
KEGG ortholog K00825
Symbol: AADAT, KAT2
EC: 2.6.1.7, 2.6.1.39

Reactions catalysed:
L-2-Aminoadipate + 2-Oxoglutarate <=> 2-Oxoadipate + L-Glutamate (R01939)
L-Kynurenine + 2-Oxoglutarate <=> 4-(2-Aminophenyl)-2,4-dioxobutanoate + L-Glutamate (R01956)
3-Hydroxy-L-kynurenine + 2-Oxoglutarate <=> 4-(2-Amino-3-hydroxyphenyl)-2,4-dioxobutanoate + L-Glutamate (R04171)

Pathways:
Lysine biosynthesis (map00300)
Lysine degradation (map00310)
Tryptophan metabolism (map00380)
Metabolic pathways (map01100)
Biosynthesis of secondary metabolites (map01110)
Microbial metabolism in diverse environments (map01120)
2-Oxocarboxylic acid metabolism (map01210)

Modules:
Lysine degradation, lysine => saccharopine => acetoacetyl-CoA (M00032)

Functional classification:
KEGG Orthology (KO) > Brite Hierarchies > Protein families: metabolism > Amino acid related enzymes
Enzymes > 2. Transferases > 2.6  Transferring nitrogenous groups > 2.6.1  Transaminases > 2.6.1.7  kynurenine---oxoglutarate transaminase
Enzymes > 2. Transferases > 2.6  Transferring nitrogenous groups > 2.6.1  Transaminases > 2.6.1.39  2-aminoadipate transaminase
Amino acid related enzymes > Aminotransferase (transaminase) > Class I

Genes in model organisms:
Homo sapiens (human): AADAT
Mus musculus (house mouse): Aadat
Rattus norvegicus (rat): Aadat
Danio rerio (zebrafish): aadat

Cross-references:
GO: 0016212 0047536

References:
Han Q et al. Substrate specificity and structure of human aminoadipate aminotransferase/kynurenine aminotransferase II. Biosci Rep 28:205-15 (2008) doi:10.1042/BSR20080085
